Rpl24 (MGI:MGI:1915443)
Organism: Mus musculus
Type: Gene Ontology causal activity model

Annotated activities:
- Rpl24 acts causally upstream of or within mitotic cell cycle checkpoint signaling [mutant phenotype: PMID 15289434]
- Rpl24 acts causally upstream of or within optic nerve development [mutant phenotype: PMID 9331275]
- Rpl24 acts causally upstream of or within retina development in camera-type eye (results in development of retina) [mutant phenotype: PMID 10049578]
- Rpl24 acts causally upstream of or within retina development in camera-type eye [mutant phenotype: PMID 9331275]
- Rpl24 acts causally upstream of or within translation [sequence orthology: GO_REF:0000008]
- Rpl24 acts causally upstream of or within ribosomal large subunit assembly (occurs in liver) [mutant phenotype: PMID 15289434]
- Rpl24 acts causally upstream of or within exit from mitosis [mutant phenotype: PMID 10049578]
- Rpl24 acts causally upstream of or within retinal ganglion cell axon guidance [mutant phenotype: PMID 9331275]
- Rpl24 has structural constituent of ribosome [sequence orthology: GO_REF:0000008]
Other statements:
- Rpl24 (part of cytosolic large ribosomal subunit) [sequence orthology: GO_REF:0000008]